Pathway: sucrose biosynthesis
Organism: Vicia faba (Broad bean) (Faba vulgaris)

Class: Glycan biosynthesis

Sub-pathway: sucrose from D-fructose 6-phosphate and UDP-alpha-D-glucose
Step 1 of 2: Probable sucrose-phosphate synthase, gene SPS, UniProt Q43876, EC 2.4.1.14
  beta-D-fructose 6-phosphate + UDP-alpha-D-glucose = sucrose 6(F)-phosphate + UDP + H(+) [RHEA:22172]
  Regulation: Activity is regulated by phosphorylation and moderated by concentration of metabolites and light.
  Function: Plays a role in photosynthetic sucrose synthesis by catalyzing the rate-limiting step of sucrose biosynthesis from UDP-glucose and fructose- 6-phosphate. Involved in the regulation of carbon partitioning in the leaves of plants. May regulate the synthesis of sucrose and therefore play a major role as a limiting factor in the export of photoassimilates out of the leaf. Plays a role for sucrose availability that is essential for plant growth and fiber elongation (By similarity).
